Organism: Saccharomyces cerevisiae S288C
Location: Golgi apparatus membrane; Single-pass type II membrane protein
General function: Carbohydrate transport and metabolism
Specific function: Involved in the synthesis of (1->6)- and (1->3)-beta-D- glucan polymers of the yeast cell wall in vivo. It is required for full activity of beta-glucan synthase in vitro. May be involved in the maturation and transport of cell wall proteins (CWP) to the cell wall. May act as a transglucosidase and contribute to the construction of a protein-bound glucan-structure that acts as an acceptor site for the addition of (1->6)-beta-D-glucan at the cell surface

Reactions:
Uridine diphosphate glucose => Uridine 5'-diphosphate + hydron + (1->6)-beta-D-glucan

Metabolites:
Uridine 5'-diphosphate; UDP-D-glucose; hydron

References:
PMID 1837148, PMID 7871892, PMID 9169875, PMID 7929594, PMID 10601196, PMID 12237851, PMID 14562106, PMID 15093776, PMID 17893149, PMID 17330950, PMID 17563356, PMID 18407956

Protein: Beta-glucan synthesis-associated protein KRE6 (KRE6, YPR159W, UniProt P32486); also called Killer toxin-resistance protein 6